Pathway figure: Under the tumor microenvironment, abnormally activated wingless/integrated signaling pathway in cancer cells can be interpreted as an M2-tumor-associated macrophage polarization mediator
Paper: Abnormally activated wingless/integrated signaling modulates tumor-associated macrophage polarization and potentially promotes hepatocarcinoma cell growth. Wei-Lu Wang, et al. World J Gastroenterol. 2024 Nov 7;30(41). PMC11551672, F1
Candidate Homo sapiens genes, from OCR of the figure and alias matching: GSK3B, APC, CTNNB1, TAM

Caption: Under the tumor microenvironment, abnormally activated wingless/integrated signaling pathway in cancer cells can be interpreted as an M2-tumor-associated macrophage polarization mediator. This figure was created with the assistance of Biorender. Wnt: Wingless/integrated; TAM: Tumor-associated macrophage; LRP5/6: Lipoprotein receptor-related proteins 5 and 6; GSK: Glycogen synthase kinase; CKIα: Casein kinase Ialpha; APC: Adnomatous polyposis coli; TCF: T-cell factor; LEF: Lymphoid enhancer-binding factor
